Proposed model for FoxO1 and AMPK regulation of EtOH-induced autophagy
FOXO1-AMPK-ULK1 Regulates Ethanol-induced Autophagy in Muscle by Enhanced ATG14 Association with the BECN1-PIK3C3 Complex. Ly Q. Hong-Brown, et al. Alcohol Clin Exp Res. ;41(5):895-910. PMC5404978, F10

Proposed model for FoxO1 and AMPK regulation of EtOH-induced autophagy. EtOH increases LC3B lipidation and decreases SQSTM1, with this process being mediated via multiple signaling cascades. EtOH stimulates FoxO1 activity, which increases the phosphorylation and function of AMPK. Upon activation, the PIK3C3 complex can be directly regulated by AMPK through phosphorylation of BECN1 (S93, S14) and PIK3C3 (S164). Alternatively, AMPK can affect ULK1 function to regulate its downstream target PIK3C3 complex through phosphorylation of BECN1 and PIK3C3 via a mTORC1-independent and dependent pathway. The activated PIK3C3 complex increases LC3B-II and ATG7 levels, as well as decreases SQSTM1.

Possible Homo sapiens genes, matched automatically to the figure's text: ULK1, PIK3C3, ATG14, BECN1, AMBRA1, ATG7, SQSTM1
